tRNA(Glu)
Type: small molecule
Organism: Homo sapiens
Identifier: CHEBI:29175

Targets:
1. tRNA(Glu) (small molecule) up-regulates the quantity of Glu-tRNA(Glu) (small molecule) as its precursor. PMID 28271488